Phosphatidylglycerol biosynthesis in Shigella flexneri

Class: Phospholipid metabolism

Sub-pathway: phosphatidylglycerol from CDP-diacylglycerol
Step 1 of 2: CDP-diacylglycerol--glycerol-3-phosphate 3-phosphatidyltransferase, gene pgsA (SF1955), UniProt Q83R47, EC 2.7.8.5
  a CDP-1,2-diacyl-sn-glycerol + sn-glycerol 3-phosphate = a 1,2-diacyl-sn-glycero-3-phospho-(1'-sn-glycero-3'-phosphate) + CMP + H(+) [RHEA:12593]
  Location: Cell inner membrane; Multi-pass membrane protein
  Evidence for the pathway: by sequence model
Step 2 of 2: Phosphatidylglycerophosphatase B, gene pgpB (SF1282), UniProt P0A926, EC 3.1.3.27, 3.6.1.75, 3.1.3.4, 3.6.1.27
  a 1,2-diacyl-sn-glycero-3-phospho-(1'-sn-glycero-3'-phosphate) + H2O = a 1,2-diacyl-sn-glycero-3-phospho-(1'-sn-glycerol) + phosphate [RHEA:33751]
  a 1,2-diacyl-sn-glycerol 3-diphosphate + H2O = a 1,2-diacyl-sn-glycero-3-phosphate + phosphate + H(+) [RHEA:27449]
  a 1,2-diacyl-sn-glycero-3-phosphate + H2O = a 1,2-diacyl-sn-glycerol + phosphate [RHEA:27429]
  di-trans,octa-cis-undecaprenyl diphosphate + H2O = di-trans,octa-cis-undecaprenyl phosphate + phosphate + H(+) [RHEA:28094]
  Location: Cell inner membrane; Multi-pass membrane protein. Cell outer membrane; Multi-pass membrane protein
Step 2 of 2: Phosphatidylglycerophosphatase C, gene pgpC (SF2607), UniProt P0AD43, EC 3.1.3.27
  a 1,2-diacyl-sn-glycero-3-phospho-(1'-sn-glycero-3'-phosphate) + H2O = a 1,2-diacyl-sn-glycero-3-phospho-(1'-sn-glycerol) + phosphate [RHEA:33751]
  Cofactors: Mg(2+)
  Location: Cell inner membrane; Single-pass membrane protein
  Function: Lipid phosphatase which dephosphorylates phosphatidylglycerophosphate (PGP) to phosphatidylglycerol (PG).
